Organism: Chlorobium chlorochromatii (strain CaD3)

Sub-pathway: 1,4-dihydroxy-2-naphthoate from chorismate
Step 2 of 7: 2-succinyl-5-enolpyruvyl-6-hydroxy-3-cyclohexene-1-carboxylate synthase, gene menD (Cag_1700), UniProt Q3APX4, EC 2.2.1.9
  isochorismate + 2-oxoglutarate + H(+) = 5-enolpyruvoyl-6-hydroxy-2-succinyl-cyclohex-3-ene-1-carboxylate + CO2 [RHEA:25593]
  Cofactors: Mg(2+), Mn(2+), thiamine diphosphate
  Evidence for the pathway: by sequence model

Pathway: 1,4-dihydroxy-2-naphthoate biosynthesis (quinol/quinone metabolism) in Chlorobium chlorochromatii (strain CaD3).
